Pathway figure: Biosynthesis of D-1,2,4-Butanetriol From d-Arabinose With an Engineered Escherichia coli
Paper: The Biosynthesis of D-1,2,4-Butanetriol From d-Arabinose With an Engineered Escherichia coli . Jing Wang, et al. Front Bioeng Biotechnol. 2022;10:844517. PMC8989435, F1

Caption: The BT biosynthetic pathway from d-arabinose in recombinant E. coli. (A) The dashed lines represent the synthetic method from d-glucose to d-arabinose. The synthetic pathway of BT and branch pathways are marked by solid lines. The red Xs indicate that the genes are knocked out and enzymes shown in red indicate that these enzymes have been chosen for the production of BT from d-arabinose after screening. Symbols: AraDH/ADG, d-arabinose dehydrogenase; AraD/ADT, d-arabinonate dehydratase; MdlC/KivD/KdcA/Aro10, 2-keto acid decarboxylase; AdhP/BdhA/ADH2, aldehyde reductase; fucI encoding l-fucose isomerase; yiaE/ycdW encoding glyoxylate reductase; yagE/yjhH encoding 2-keto-3-deoxy-d-arabinonate aldolase; PPP, pentose phosphate pathway; TCA, tricarboxylic acid cycle. (B) The structure of d-arabinose and d-xylose.
